Class: G protein-coupled receptor

Ligands:
- Endogenous: lysophosphatidylserine (agonist, full agonist; pEC50 7.1; human; PMID 22983457)

Target: GPR174
Family: Class A Orphans with emerging pharmacology
Genes: human GPR174; mouse Gpr174; rat Gpr174